MNXR144457: kanamycin kinase

Reaction: Kanamycin 3'-(gamma-S)phosphate + ADP = adenosine 5'-[gamma-thio]triphosphate + Kanamycin
Not balanced or not checked.
Compounds:
- Kanamycin 3'-(gamma-S)phosphate (MNXM168046; sabiorkM:27515)
- ADP (MNXM40333; chebi:456216), C10H12N5O10P2, charge -3, SMILES NC1=NC=NC2=C1N=CN2[C@@H]1O[C@H](COP(=O)([O-])OP(=O)([O-])[O-])[C@@H](O)[C@H]1O
- adenosine 5'-[gamma-thio]triphosphate (MNXM735488; chebi:27575), C10H16N5O12P3S, charge 0, SMILES NC1=NC=NC2=C1N=CN2[C@@H]1O[C@H](COP(=O)(O)OP(=O)(O)OP(O)(O)=S)[C@@H](O)[C@H]1O
- Kanamycin (MNXM741650; sabiorkM:5037), C18H33N3O10*2, charge 0, SMILES [*]CC1OC(OC2C(N)CC(N)C(OC3OC(CO)C(O)C(N)C3O)C2O)C([*])C(O)C1O
EC numbers: 2.7.1.95 (kanamycin kinase)

The same reaction in each source database:
- SABIO-RK 7236: Kanamycin + Adenosine 5-O-(3-thiotriphosphate) = ADP + Kanamycin 3'-(gamma-S)phosphate
